Pathway figure: Coronavirus disease-2019: A review on the disease exacerbation via cytokine storm and concurrent management
Paper: Coronavirus disease-2019: A review on the disease exacerbation via cytokine storm and concurrent management. Haripriya Sunkara, et al. Int Immunopharmacol. 2021 Oct;99:108049-108049. PMC8343371, F2
Automatic matches of the figure's words to Mus musculus gene names (unchecked): Grb2, ras, Elk1

Caption: Mechanism of p38 MAPK pathway activation by AngII. Cellular entry of the growth factor or AngII activates the MEK1/2 followed by p38 MAP kinase (MAPK) pathway through the Grb 2-SOS and Ras-Raf signaling pathway. MEK- and MAPK-inhibitors may inhibit the pathway of activation of ELK1 and thereby the activation transcription al factors for the production of pro-inflammatory cytokines can be inhibited in the cell nucleus.
